An enzyme class
Reactions measured:
- 4-Carboxy-4-hydroxy-2-oxoadipate <-> Pyruvate + Oxaloacetate
- 4-Hydroxy-4-methyl-2-oxoglutarate <-> 2 Pyruvate
- Parapyruvate <-> 2 Pyruvate
- Oxaloacetate <-> Pyruvate + CO2
- 4-Hydroxy-2-oxoglutarate <-> Pyruvate + Glyoxylate
- Pyruvate + Acetaldehyde <-> 4-Hydroxy-2-oxopentanoate

EC 4.1.3.17, 4-hydroxy-4-methyl-2-oxoglutarate aldolase (SABIO-RK enzyme)
Other names: 4-hydroxy-4-methyl-2-oxoglutarate pyruvate-lyase (pyruvate-forming); pyruvate aldolase; gamma-methyl-gamma-hydroxy-alpha-ketoglutaric aldolase; 4-hydroxy-4-methyl-2-ketoglutarate aldolase; 4-hydroxy-4-methyl-2-oxoglutarate pyruvate-lyase
Class: Lyases > Carbon-carbon lyases > Oxo-acid-lyases